An enzyme

[Reaction]
  S-adenosyl-L-methionine + 5,7,3',4'-tetrahydroxy-3-methoxyflavone = S-adenosyl-L-homocysteine + 5,3',4'-trihydroxy-3,7-dimethoxyflavone

[Reactions in KEGG]
  S-Adenosyl-L-methionine + 3-O-Methylquercetin <=> S-Adenosyl-L-homocysteine + 3,7-Di-O-methylquercetin (R05323)

[Substrates]
  S-adenosyl-L-methionine; 5,7,3',4'-tetrahydroxy-3-methoxyflavone

[Products]
  S-adenosyl-L-homocysteine; 5,3',4'-trihydroxy-3,7-dimethoxyflavone

[Pathways]
  Flavone and flavonol biosynthesis (map00944)
  Biosynthesis of secondary metabolites (map01110)

This enzyme is 3-methylquercetin 7-O-methyltransferase.
EC 2.1.1.82
Class: Transferases > Transferring one-carbon groups > Methyltransferases
Systematic name: S-adenosyl-L-methionine:5,7,3',4'-tetrahydroxy-3-methoxyflavone 7-O-methyltransferase
Also called: flavonol 7-O-methyltransferase; flavonol 7-methyltransferase; 7-OMT; S-adenosyl-L-methionine:3',4',5,7-tetrahydroxy-3-methoxyflavone 7-O-methyltransferase; 3-methylquercitin 7-O-methyltransferase [mis-spelt]

[Comment]
  Involved with EC 2.1.1.76 quercetin 3-O-methyltransferase and EC 2.1.1.83 3,7-dimethylquercetin 4'-O-methyltransferase in the methylation of quercetin to 3,7,4'-trimethylquercetin in Chrysosplenium americanum. Does not act on flavones, dihydroflavonols, or their glucosides.

[History]
  EC 2.1.1.82 created 1989

[References]
  De Luca V and Ibrahim RK. Enzymatic synthesis of polymethylated flavonols in Chrysosplenium americanum. I. Partial purification and some properties of S-adenosyl-L-methionine:flavonol 3-, 6-, 7-, and 4'-O-methyltransferases. Arch Biochem Biophys 238:596-605 (1985) PMID:3994393
